Ectoine biosynthesis in Hahella chejuensis (strain KCTC 2396)

Class: Amine and polyamine biosynthesis

Sub-pathway: L-ectoine from L-aspartate 4-semialdehyde
Step 3 of 3: L-ectoine synthase, gene ectC (HCH_01508), UniProt Q2SLV8, EC 4.2.1.108
  (2S)-4-acetamido-2-aminobutanoate = L-ectoine + H2O [RHEA:17281]
  Function: Catalyzes the circularization of gamma-N-acetyl-alpha,gamma-diaminobutyric acid (ADABA) to ectoine (1,4,5,6-tetrahydro-2-methyl-4-pyrimidine carboxylic acid), which is an excellent osmoprotectant.
  Evidence for the pathway: by sequence model
